lrata, lecithin retinol acyltransferase a (phosphatidylcholine-retinol O-acyltransferase) (Danio rerio)

Lipid-related gene in the LIPID MAPS Proteome Database (LMP011970). Gene ID 553239. UniProt Q6DC51.

Synonyms: lrat
Domains: LRAT-like domain